MNXR184233: beta-N-acetylglucosaminylglycopeptide beta-1,4-galactosyltransferase

Reaction: UDP + beta-D-Galactosyl-1,4-N-acetyl-D-glucosaminyl-glycoprotein = UDP-alpha-D-galactose + N-Acetyl-beta-D-glucosaminyl-glycopeptide
Not balanced or not checked.
Compounds:
- UDP (MNXM1102128; chebi:58223), C9H11N2O12P2, charge -3, SMILES O=C1C=CN([C@@H]2O[C@H](COP(=O)([O-])OP(=O)([O-])[O-])[C@@H](O)[C@H]2O)C(=O)N1
- beta-D-Galactosyl-1,4-N-acetyl-D-glucosaminyl-glycoprotein (MNXM1417; keggC:C04791), C14H24NO11*, charge 0, SMILES [*]O[C@@H]1O[C@H](CO)[C@@H](O[C@@H]2O[C@H](CO)[C@H](O)[C@H](O)[C@H]2O)[C@H](O)[C@H]1NC(C)=O
- UDP-alpha-D-galactose (MNXM1104754; chebi:66914), C15H22N2O17P2, charge -2, SMILES O=C1C=CN([C@@H]2O[C@H](COP(=O)([O-])OP(=O)([O-])O[C@H]3O[C@H](CO)[C@H](O)[C@H](O)[C@H]3O)[C@@H](O)[C@H]2O)C(=O)N1
- N-Acetyl-beta-D-glucosaminyl-glycopeptide (MNXM63459; keggC:C04502), C8H14NO6*, charge 0, SMILES [*]O[C@@H]1O[C@H](CO)[C@@H](O)[C@H](O)[C@H]1NC(C)=O
EC numbers: 2.4.1.38 (beta-N-acetylglucosaminylglycopeptide beta-1,4-galactosyltransferase)

The same reaction in each source database:
- ModelSEED rxn41752: N-Acetyl-beta-D-glucosaminyl-glycopeptide + UDP-D-galactopyranose = UDP + beta-D-Galactosyl-1,4-N-acetyl-D-glucosaminyl-glycoprotein
